Data on one enzyme class from the literature (BRENDA) (part 2 of 2)
Reaction: glycerone phosphate = 2-oxopropanal + phosphate
Natural substrates and products in Thermus sp. GH5: glycerone phosphate -> 2-oxopropanal + phosphate [Atabakhshi-Kashi 2016]
Substrates and products in Thermus sp. GH5: glycerone phosphate -> pyruvaldehyde + phosphate (product: tautomerization to methylglyoxal) [Pazhang 2010]
Inhibitors (-) in Thermus sp. GH5: phosphate (allosteric inhibitor) [Atabakhshi-Kashi 2016]
KM in Thermus sp. GH5: 0.56 mM for glycerone phosphate (allosteric enzyme) [Pazhang 2010]; 0.3 mM for glycerone phosphate (mutant enzyme D100V, at pH 6.2 and 60°C) [Atabakhshi-Kashi 2016]; 0.5 mM for glycerone phosphate (mutant enzyme R80D/D100R, at pH 6.2 and 60°C) [Atabakhshi-Kashi 2016]; 0.8 mM for glycerone phosphate (mutant enzyme R8Q, at pH 6.2 and 60°C) [Atabakhshi-Kashi 2016]; 0.8 mM for glycerone phosphate (wild type enzyme, at pH 6.2 and 60°C) [Atabakhshi-Kashi 2016]; 0.9 mM for glycerone phosphate (mutant enzyme R80K, at pH 6.2 and 60°C) [Atabakhshi-Kashi 2016]; 1 mM for glycerone phosphate (mutant enzyme D100N, at pH 6.2 and 60°C) [Atabakhshi-Kashi 2016]; 1.2 mM for glycerone phosphate (mutant enzyme R80I, at pH 6.2 and 60°C) [Atabakhshi-Kashi 2016]
kcat in Thermus sp. GH5: 325 s-1 for glycerone phosphate [Pazhang 2010]; 8 s-1 for glycerone phosphate (mutant enzyme R8Q, at pH 6.2 and 60°C) [Atabakhshi-Kashi 2016]; 13 s-1 for glycerone phosphate (mutant enzyme D100V, at pH 6.2 and 60°C) [Atabakhshi-Kashi 2016]; 15 s-1 for glycerone phosphate (mutant enzyme R80I, at pH 6.2 and 60°C) [Atabakhshi-Kashi 2016]; 29 s-1 for glycerone phosphate (mutant enzyme D100N, at pH 6.2 and 60°C) [Atabakhshi-Kashi 2016]; 38 s-1 for glycerone phosphate (mutant enzyme R80K, at pH 6.2 and 60°C) [Atabakhshi-Kashi 2016]; 162 s-1 for glycerone phosphate (mutant enzyme R80D/D100R, at pH 6.2 and 60°C) [Atabakhshi-Kashi 2016]; 218 s-1 for glycerone phosphate (wild type enzyme, at pH 6.2 and 60°C) [Atabakhshi-Kashi 2016]
kcat/KM in Thermus sp. GH5: 9.8 mM-1 s-1 for glycerone phosphate (mutant enzyme R8Q, at pH 6.2 and 60°C) [Atabakhshi-Kashi 2016]; 12.5 mM-1 s-1 for glycerone phosphate (mutant enzyme R80I, at pH 6.2 and 60°C) [Atabakhshi-Kashi 2016]; 30 mM-1 s-1 for glycerone phosphate (mutant enzyme D100N, at pH 6.2 and 60°C) [Atabakhshi-Kashi 2016]; 42 mM-1 s-1 for glycerone phosphate (mutant enzyme R80K, at pH 6.2 and 60°C) [Atabakhshi-Kashi 2016]; 43 mM-1 s-1 for glycerone phosphate (mutant enzyme D100V, at pH 6.2 and 60°C) [Atabakhshi-Kashi 2016]; 272 mM-1 s-1 for glycerone phosphate (wild type enzyme, at pH 6.2 and 60°C) [Atabakhshi-Kashi 2016]; 324 mM-1 s-1 for glycerone phosphate (mutant enzyme R80D/D100R, at pH 6.2 and 60°C) [Atabakhshi-Kashi 2016]
Specific activity in Thermus sp. GH5: 6000 µmol/min/mg [Pazhang 2010]
Variants in Thermus sp. GH5: D100N (the mutant shows reduced catalytic efficiency compared to the wild type enzyme) [Atabakhshi-Kashi 2016]; D100V (the mutant shows reduced catalytic efficiency compared to the wild type enzyme) [Atabakhshi-Kashi 2016]; R80D/D100R (the mutant shows increased catalytic efficiency compared to the wild type enzyme) [Atabakhshi-Kashi 2016]; R80I (the mutant shows reduced catalytic efficiency compared to the wild type enzyme) [Atabakhshi-Kashi 2016]; R80K (the mutant shows reduced catalytic efficiency compared to the wild type enzyme) [Atabakhshi-Kashi 2016]; R80Q (the mutant shows reduced catalytic efficiency compared to the wild type enzyme) [Atabakhshi-Kashi 2016]
Subunits in Thermus sp. GH5: homohexamer (6 * 14300, gel filtration, SDS-PAGE) [Pazhang 2010]; homohexamer [Atabakhshi-Kashi 2016]
Molecular weight in Thermus sp. GH5: 14300 Da (6 * 14300, gel filtration, SDS-PAGE) [Pazhang 2010]; 89000 Da (gel filtration) [Pazhang 2010]
pH optimum in Thermus sp. GH5: 6 [Pazhang 2010]
Temperature optimum in Thermus sp. GH5: 75 °C [Pazhang 2010]
Thermal stability in Thermus sp. GH5: 75 °C (100% activity after 15 min) [Pazhang 2010]; 70-80 °C (the enzyme shows no loss of activity after 150 min at 70°C, shows about 70% activity after 150 min at 75°C, and is almost inactivated after 60 min at 80°C) [Atabakhshi-Kashi 2016]
Cloning in Thermus sp. GH5: expressed in Escherichia coli BL21(DE3) [Pazhang 2010]; expressed in Escherichia coli BL21(DE3) cells [Atabakhshi-Kashi 2016]
Purification in Thermus sp. GH5: heat shock (70°C, 15 min), anion-exchange chromatography (Q-Sepharose) [Pazhang 2010]
Reaction and mechanism in Proteus vulgaris: glycerone phosphate = 2-oxopropanal + phosphate (stereospecific deprotonation of the pro-S hydrogen at C-3 of dihydroxyacetone, the true product of the enzymatic reaction is the enol form of methylglyoxal which is ketonized in solution) [Yuan 1977b]; glycerone phosphate = 2-oxopropanal + phosphate (since the enzyme accepts the trans-enediol-phosphate as a substrate, it is likely that it or the trans-enediolate is an intermediate in the catalytic reaction with dihydroxyacetone phosphate) [Iyengar 1983]
Substrates and products in Proteus vulgaris: dihydroxyacetone phosphate -> methylglyoxal + phosphate [Hopper 1971, Yuan 1977a, Yuan 1977b, Baskaran 1989]; dihydroxyacetone phosphate -> methylglyoxal + phosphate (strictly specific for) [Tsai 1976]; dihydroxyacetone phosphate -> methylglyoxal + phosphate (since the enzyme accepts the trans-enediol-phosphate as a substrate, it is likely that it or the trans-enediolate is an intermediate in the catalytic reaction with dihydroxyacetone phosphate) [Iyengar 1983]
Inhibitors (-) in Proteus vulgaris: phosphate [Hopper 1971, Tsai 1976]; 3-bromoacetol phosphate (irreversible inactivation by reacting with a nucleophilic group located in the active center, dihydroxyacetone phosphate or phosphate protects) [Yuan 1977a]; 3-chloroacetol phosphate (competitive) [Yuan 1977a]; 3-iodoacetol phosphate (irreversible inactivation by reacting with a nucleophilic group located in the active center, dihydroxyacetone phosphate or phosphate protects) [Yuan 1977a]; no inactivation by iodoacetate or p-mercuribenzoate [Yuan 1977a]; methylglyoxal (linear noncompetitive inhibitor) [Yuan 1977b]
KM in Proteus vulgaris: 0.19 mM for dihydroxyacetone phosphate (enzyme form II) [Tsai 1976]; 0.23 mM for dihydroxyacetone phosphate (enzyme form I) [Tsai 1976]; 0.22 mM for dihydroxyacetone phosphate [Yuan 1977a]
Specific activity in Proteus vulgaris: 9.43 µmol/min/mg [Tsai 1976]
Subunits in Proteus vulgaris: dimer (2 * 66000, SDS-PAGE) [Tsai 1976]
Molecular weight in Proteus vulgaris: 66000 Da (2 * 66000, SDS-PAGE) [Tsai 1976]; 135000 Da (gel filtration) [Tsai 1976]
pH optimum in Proteus vulgaris: 7.7 [Tsai 1976]
pH range in Proteus vulgaris: 5.6-8.3 (50% of maximal activity at pH 5.6 and at pH 8.3) [Tsai 1976]
Thermal stability in Proteus vulgaris: phosphate stabilizes towards both cold-induced inactivation and against heat-induced inactivation [Yuan 1977b]
Stability in Proteus vulgaris: phosphate stabilizes towards both cold-induced inactivation and against heat-induced inactivation [Yuan 1977b]
Storage in Proteus vulgaris: 4°C, 10 mM imidazole buffer, pH 7.0, 1 mM EDTA, 1 mM KH2PO4, 0.05% v/v 2-mercaptoethanol, 0.1-0.5 mg/ml protein, stable [Yuan 1977b]
Substrates and products in Saccharomyces cerevisiae: dihydroxyacetone phosphate -> methylglyoxal + phosphate (strictly specific for) [Murata 1985]
Inhibitors (-) in Saccharomyces cerevisiae: 1,3-diphosphoglycerate [Murata 1985]; 2-mercaptoethanol [Murata 1985]; 2-phosphoglycerate [Murata 1985]; 3-phosphoglycerate [Murata 1985]; ADP [Murata 1985]; AMP [Murata 1985]; ATP [Murata 1985]; DTT [Murata 1985]; fructose 1,6-diphosphate [Murata 1985]; glucose 1-phosphate [Murata 1985]; glucose 6-phosphate [Murata 1985]; glutathione [Murata 1985]; glyceraldehyde 3-phosphate [Murata 1985]; L-Cys [Murata 1985]; phosphate [Murata 1985]; phosphoenolpyruvate [Murata 1985]
KM in Saccharomyces cerevisiae: 3 mM for dihydroxyacetone phosphate [Murata 1985]
Subunits in Saccharomyces cerevisiae: dimer (x * 26000, SDS-PAGE) [Murata 1985]
Molecular weight in Saccharomyces cerevisiae: 26000 Da (x * 26000, SDS-PAGE) [Murata 1985]; 53000 Da (gel filtration) [Murata 1985]
pH optimum in Saccharomyces cerevisiae: 9.5-10.5 [Murata 1985]
pH range in Saccharomyces cerevisiae: 8-10.5 (pH 8: about 50% of maximal activity, pH 9.5-10.5: optimum) [Murata 1985]
Substrates and products in Clostridium acetobutylicum: dihydroxyacetone phosphate -> methylglyoxal + phosphate [Huang 1999]
Inhibitors (-) in Clostridium acetobutylicum: ADP [Huang 1999]; ATP [Huang 1999]; diphosphate [Huang 1999]; fructose 1,6-diphosphate [Huang 1999]; phosphate [Huang 1999]; phosphoenolpyruvate [Huang 1999]
KM in Clostridium acetobutylicum: 0.53 mM for dihydroxyacetone phosphate [Huang 1999]
Subunits in Clostridium acetobutylicum: tetramer (4 * 15000, SDS-PAGE) [Huang 1999]
Molecular weight in Clostridium acetobutylicum: 15000 Da (4 * 15000, SDS-PAGE) [Huang 1999]; 60000 Da (gel filtration) [Huang 1999]
pH optimum in Clostridium acetobutylicum: 7.5 [Huang 1999]
Storage in Clostridium acetobutylicum: -20°C, stable for at least 1 month [Huang 1999]
Cloning in Clostridium acetobutylicum: overexpression in Escherichia coli [Huang 1999]
Natural substrates and products in Pelomonas saccharophila: dihydroxyacetone phosphate -> ? (constitutive enzyme, may be involved in by-pass sequence for part of the Embden-Meyerhof glycolytic pathway) [Cooper 1975]
Substrates and products in Pelomonas saccharophila: dihydroxyacetone phosphate -> methylglyoxal + phosphate [Cooper 1974]; dihydroxyacetone phosphate => methylglyoxal + phosphate [Cooper 1975]
Inhibitors (-) in Pelomonas saccharophila: 3-phosphoglycerate [Cooper 1974, Cooper 1975]; diphosphate [Cooper 1974, Cooper 1975]; phosphate [Cooper 1974]; phosphoenolpyruvate [Cooper 1974, Cooper 1975]
KM in Pelomonas saccharophila: 0.09 mM for dihydroxyacetone phosphate [Cooper 1974, Cooper 1975]
Specific activity in Pelomonas saccharophila: 5.57 µmol/min/mg [Cooper 1974]
Molecular weight in Pelomonas saccharophila: 67000 Da (gel filtration) [Cooper 1974, Cooper 1975]
pH optimum in Pelomonas saccharophila: 8.2 [Cooper 1974, Cooper 1975]
Stability in Pelomonas saccharophila: removal of phosphate from the purified enzyme leads to rapid loss of activity, which is more pronounced at 0°C than at 22°C. Dihydroxyacetone phosphate and bovine serum albumin overcome the inactivation to some extent [Cooper 1975]
Substrates and products in Capra hircus: dihydroxyacetone phosphate -> methylglyoxal + phosphate (strictly specific for) [Ray 1981]
Inhibitors (-) in Capra hircus: ADP [Ray 1981]; diphosphate [Ray 1981]; phosphate [Ray 1981]; phosphoenolpyruvate [Ray 1981]
KM in Capra hircus: 0.76 mM for dihydroxyacetone phosphate [Ray 1981]
Source tissue in Capra hircus: liver [Ray 1981]
pH optimum in Capra hircus: 7.2 [Ray 1981]
pH range in Capra hircus: 6.6-7.6 (pH 6.6: about 50% of maximal activity, pH 7.6: about 55% of maximal activity) [Ray 1981]
Purification in Capra hircus: partial [Ray 1981]
Natural substrates and products in Bacillus subtilis: glycerone phosphate -> 2-oxopropanal + phosphate [Dickmanns 2018]
Inhibitors (-) in Bacillus subtilis: Crh protein (in the absence of preferred carbon sources, the phosphoprotein Crh is present in the nonphosphorylated state and binds to and thereby inhibits the enzyme) [Dickmanns 2018]
Specific activity in Bacillus subtilis: 150 µmol/min/mg (wild type enzyme, at pH 7.5 and 30°C) [Dickmanns 2018]
Variants in Bacillus subtilis: Q62R (inactive) [Dickmanns 2018]
Subunits in Bacillus subtilis: homohexamer [Dickmanns 2018]
Molecular weight in Bacillus subtilis: 105000 Da (gel filtration) [Dickmanns 2018]
Crystal structure in Bacillus subtilis: sitting drop vapor diffusion method, using 10% (w/v) PEG 4000 [Dickmanns 2018]
Cloning in Bacillus subtilis: expressed in Escherichia coli BL21(DE3) cells [Dickmanns 2018]
Purification in Bacillus subtilis: Strep-Tactin column chromatography and Sepharose S75 gel filtration [Dickmanns 2018]
Natural substrates and products in Lacrimispora sphenoides: dihydroxyacetone phosphate -> ? (the enzyme is involved in the methylglyoxal by-pass) [Tran-Din 1985]
Substrates and products in Lacrimispora sphenoides: dihydroxyacetone phosphate -> methylglyoxal + phosphate [Tran-Din 1985]
Inhibitors (-) in Lacrimispora sphenoides: phosphate [Tran-Din 1985]
Natural substrates and products in Escherichia coli K 10: dihydroxyacetone phosphate -> ? (first enzyme in the reaction sequence for the conversion of dihydroxyacetone phosphate to pyruvate, may play a role in the control of glycolysis) [Hopper 1971]
Substrates and products in Escherichia coli K 10: dihydroxyacetone phosphate -> methylglyoxal + phosphate [Hopper 1971]
Substrates and products in Pseudotsuga menziesii: dihydroxyacetone phosphate -> methylglyoxal + phosphate [Smits 1981]
Source tissue in Pseudotsuga menziesii: needle (of various ages) [Smits 1981]
Substrates and products in Klebsiella aerogenes / Klebsiella aerogenes SB 8: dihydroxyacetone phosphate -> methylglyoxal + phosphate [Hopper 1971]
Substrates and products in Pantoea ananatis: dihydroxyacetone phosphate -> methylglyoxal + phosphate [Hopper 1971]
Substrates and products in Proteus vulgaris M 13: dihydroxyacetone phosphate -> methylglyoxal + phosphate [Hopper 1971]
Substrates and products in Providencia rettgeri / Providencia rettgeri M 9: dihydroxyacetone phosphate -> methylglyoxal + phosphate [Hopper 1971]
Substrates and products in Salmonella enterica subsp. enterica serovar Typhimurium: dihydroxyacetone phosphate -> methylglyoxal + phosphate [Hopper 1971]
Substrates and products in Serratia marcescens / Serratia marcescens D 106: dihydroxyacetone phosphate -> methylglyoxal + phosphate [Hopper 1971]
Substrates and products in Aeromonas caviae / Clostridium pasteurianum / Clostridium tetanomorphum / Obesumbacterium proteus: dihydroxyacetone phosphate -> methylglyoxal + phosphate [Cooper 1975]
Substrates and products in Pseudotsuga menziesii Mirb.: dihydroxyacetone phosphate -> methylglyoxal + phosphate [Smits 1981]
Substrates and products in Aeromonas hydrophila / Klebsiella sp. / Morganella morganii / Proteus mirabilis / Salmonella sp. / Shigella sp.: dihydroxyacetone phosphate -> methylglyoxal + phosphate [Baskaran 1989]
Natural substrates and products in Bacillus subtilis 168: glycerone phosphate -> 2-oxopropanal + phosphate [Dickmanns 2018]

Enzyme: EC 4.2.3.3: methylglyoxal synthase.
Protein in Thermus sp. GH5: mgsA (B3VH91) [Pazhang 2010, Atabakhshi-Kashi 2016]
Names used in Thermus sp. GH5: methylglyoxal synthase [Pazhang 2010]; MGS [Atabakhshi-Kashi 2016]
Protein in Proteus vulgaris: M 13 [Hopper 1971]; two enzyme forms, may be post-translational modifications or conformational changes [Tsai 1976]; studied in [Yuan 1977a, Yuan 1977b, Iyengar 1983]; isolated from human faeces [Baskaran 1989]
Protein in Saccharomyces cerevisiae: studied in [Murata 1985]
Protein in Clostridium acetobutylicum: ATCC 824 [Huang 1999]
Protein in Pelomonas saccharophila: studied in [Cooper 1974, Cooper 1975]
Protein in Capra hircus: goat [Ray 1981]
Protein in Bacillus subtilis: mgsA (P42980) [Dickmanns 2018]
Names used in Bacillus subtilis: MgsA [Dickmanns 2018]
Protein in Lacrimispora sphenoides: studied in [Tran-Din 1985]
Protein in Escherichia coli K 10: K 10 strain [Hopper 1971]
Protein in Pseudotsuga menziesii: Mirb. [Smits 1981]
Protein in Klebsiella aerogenes / Klebsiella aerogenes SB 8: SB 8 [Hopper 1971]
Protein in Pantoea ananatis: D 1080 [Hopper 1971]
Protein in Proteus vulgaris M 13: M 13 [Hopper 1971]
Protein in Providencia rettgeri / Providencia rettgeri M 9: M 9 [Hopper 1971]
Protein in Salmonella enterica subsp. enterica serovar Typhimurium: LT-2 [Hopper 1971]
Protein in Serratia marcescens / Serratia marcescens D 106: D 106 [Hopper 1971]
Protein in Aeromonas caviae / Clostridium pasteurianum / Clostridium tetanomorphum / Obesumbacterium proteus: studied in [Cooper 1975]
Protein in Pseudotsuga menziesii Mirb.: Mirb. [Smits 1981]
Protein in Aeromonas hydrophila / Klebsiella sp. / Morganella morganii / Proteus mirabilis / Salmonella sp. / Shigella sp.: isolated from human faeces [Baskaran 1989]
Protein in Bacillus subtilis 168: mgsA (P42980) [Dickmanns 2018]

References:
[Hopper 1971] Hopper, D.J.; Cooper, R.A. The regulation of Escherichia coli methylglyoxal synthase a new control site in glycolysis (1971), FEBS Lett., 13, 213-216.
[Cooper 1974] Cooper, R.A. Methylglyoxal formation during glucose catabolism by Pseudomonas saccharophila. Identification of methylglyoxal synthase (1974), Eur. J. Biochem., 44, 81-86.
[Cooper 1975] Cooper, R.A. Methylglyoxal synthase (1975), Methods Enzymol., 41B, 502-508.
[Tsai 1976] Tsai, P.K.; Gracy, R.W. Isolation and characterization of crystalline methylglyoxal synthetase from Proteus vulgaris (1976), J. Biol. Chem., 251, 364-367.
[Yuan 1977a] Yuan, P.M.; Gracy, R.W.; Hartman, F.C. Haloacetol phosphates as affinity labels for methylglyoxal synthase (1977), Biochem. Biophys. Res. Commun., 74, 1007-1013.
[Yuan 1977b] Yuan, P.M.; Gracy, R.W. The conversion of dihydroxyacetone phosphate to methylglyoxal and inorganic phosphate by methylglyoxal synthase (1977), Arch. Biochem. Biophys., 183, 1-6.
[Ray 1981] Ray, S.; Ray, M. Isolation of methylglyoxal synthase from goat liver (1981), J. Biol. Chem., 256, 6230-6233.
[Smits 1981] Smits, M.M.; Johnson, M.A. Methylglyoxal: enzyme distributions relative to its presence in Douglas-fir needles and absence in Douglas-fir needle callus (1981), Arch. Biochem. Biophys., 208, 431-439.
[Iyengar 1983] Iyengar, R.; Rose, I.A. Methylglyoxal synthase uses the trans isomer or triose-1,2-enediol 3-phosphate (1983), J. Am. Chem. Soc., 105, 3301-3303.
[Tran-Din 1985] Tran-Din, K.; Gottschalk, G. Formation of D(-)-1,2-propanediol and D(-)-lactate from glucose by Clostridium sphenoides under phosphate limitation (1985), Arch. Microbiol., 142, 87-92.
[Murata 1985] Murata, K.; Fukuda, Y.; Watanabe, K.; Saikusa, T.; Shimosaka, M.; Kimura, A. Characterization of methylglyoxal synthase in Saccharomyces cerevisiae (1985), Biochem. Biophys. Res. Commun., 131, 190-198.
[Baskaran 1989] Baskaran, S.; Rajan, D.P.; Balasubramanian, K.A. Formation of methylglyoxal by bacteria isolated from human faeces (1989), J. Med. Microbiol., 28, 211-215.
[Huang 1999] Huang, K.X.; Rudolph, F.B.; Bennett, G.N. Characterization of methylglyoxal synthase from Clostridium acetobutylicum ATCC 824 and its use in the formation of 1,2-propanediol (1999), Appl. Environ. Microbiol., 65, 3244-3247.
[Pazhang 2010] Pazhang, M.; Khajeh, K.; Asghari, S.M.; Falahati, H.; Naderi-Manesh, H. Cloning, expression, and characterization of a novel methylglyoxal synthase from Thermus sp. strain GH5 (2010), Appl. Biochem. Biotechnol., 162, 1519-1528.
[Atabakhshi-Kashi 2016] Atabakhshi-Kashi, M.; Mohammadi, M.; Mirhassani, R.; Dabirmanesh, B.; Sajedi, R.H.; Khajeh, K. An alternative allosteric pathway in thermophilic methylglyoxal synthase (2016), Int. J. Biol. Macromol., 93, 526-533 .
[Dickmanns 2018] Dickmanns, A.; Zschiedrich, C.P.; Arens, J.; Parfentev, I.; Gundlach, J.; Hofele, R.; Neumann, P.; Urlaub, H.; Goerke, B.; Ficner, R.; Stuelke, J. Structural basis for the regulatory interaction of the methylglyoxal synthase MgsA with the carbon flux regulator Crh in Bacillus subtilis (2018), J. Biol. Chem., 293, 5781-5792 .